8-Demethyl-8-(2,3,4-tri-O-methyl-alpha-L-rhamnosyl)tetracenomycin C
KEGG compound C20977

[Properties]
* Formula: C31H34O15
* Exact mass: 646.1898
* Mol weight: 646.59

[Reactions]
* S-Adenosyl-L-methionine + 8-Demethyl-8-(2,3-di-O-methyl-alpha-L-rhamnosyl)tetracenomycin C <=> S-Adenosyl-L-homocysteine + 8-Demethyl-8-(2,3,4-tri-O-methyl-alpha-L-rhamnosyl)tetracenomycin C (R10958, EC 2.1.1.307)
* S-Adenosyl-L-methionine + 8-Demethyl-8-(2,3,4-tri-O-methyl-alpha-L-rhamnosyl)tetracenomycin C <=> S-Adenosyl-L-homocysteine + Elloramycin A (R10959, EC 2.1.1.-)

[Pathways]
* Biosynthesis of type II polyketide products (map01057)
* Metabolic pathways (map01100)
* Biosynthesis of secondary metabolites (map01110)

[Modules]
* Elloramycin biosynthesis, 8-demethyltetracenomycin C => elloramycin A (M00784)

[Classification]
* Lipids > PK  Polyketides > PK13 Aromatic polyketides > PK1312 Other aromatic polyketides

[Cross-references]
* PubChem: 254741436
